Organism: Homo sapiens
Modification: phosphorylation

Substrates and sites (the sources may list a subunit or partner of the modifying enzyme):
- STAT1: Tyr701 [SIGNOR, Sparser; PMID 18401423]
- [this protein]: Tyr897 [HPRD, KEA, PhosphoSite, SIGNOR, phosphoELM; PMID 11080633]; Tyr992 [HPRD, KEA, PhosphoSite, SIGNOR, phosphoELM; PMID 11513602, 8382358, 93173509]; Tyr1048 [HPRD, KEA, PhosphoSite, SIGNOR, phosphoELM; PMID 11080633, 11513602]; Tyr1102 [BEL-Large-Corpus, HPRD, KEA, PhosphoSite, SIGNOR, phosphoELM; PMID 10521483, 9632797, 12082108, 15212693, 20973951]; Tyr1108 [BEL-Large-Corpus, HPRD, KEA, PhosphoSite, SIGNOR, phosphoELM; PMID 10521483, 11513602, 12665569, 14665640, 15212693, 20973951]; Tyr1113 [KEA, PhosphoSite, phosphoELM; PMID 10521483, 12665569]

Enzyme: TEK
Protein name: Angiopoietin-1 receptor